MNXR160196: MNXR90564

Reaction: Alpha,alpha-Trehalose 6-mycolate (MNXM1094304) + phosphate (MNXM9) = Cytoplasmic trehalosemonomycolate-P (MNXM1094305) + H2O (WATER)
Not balanced or not checked.
Compounds:
- Alpha,alpha-Trehalose 6-mycolate (MNXM1094304; biggM:tre6mm)
- phosphate (MNXM9; chebi:43474), HO4P, charge -2, SMILES [H]OP(=O)([O-])[O-]
- Cytoplasmic trehalosemonomycolate-P (MNXM1094305; biggM:tre6mmp)
- H2O (WATER; mnx:WATER), H2O, charge 0, SMILES [H]O[H]

The same reaction in each source database:
- BiGG OTSB1 (MNXR90564): H+ + Phosphate + Alpha,alpha-Trehalose 6-mycolate = H2O H2O + Cytoplasmic trehalosemonomycolate-P
